Curated chemical-gene interactions, Comparative Toxicogenomics Database
Organism: Xenopus laevis

The compound results in increased expression of protein:
- GSR (PMID 17091503)

Compound: Acridines (MeSH D000166)
